# H16_A2655 regulon

Organism: Ralstonia solanacearum GMI1000
Source: RegPrecise 3
Regulator type: Transcription factor
Size: 5 genes in 1 operons
Method: comparative genomics reconstruction; positions are relative to the first gene's start codon

Regulated operons:
- h16_A2657-PF00892-h16_A1735-aspB-h16_A2663. Site: AAACTGTACAG-(13)-AAAGTGTACAG-(0)-GTACTGTACAG at -101 (score 15). Genes: h16_A2657 (RS04304): Threonyl/alanyl tRNA synthetase, SAD; PF00892 (RS04305): Permease of the drug/metabolite transporter (DMT) superfamily; h16_A1735 (RS04306): putative endoribonuclease; L-PSP family; aspB (RS04307): Aspartate aminotransferase (AspB-4) (EC 2.6.1.1); h16_A2663 (RS04308): Glutathione S-transferase.

Biological process: Metabolite transport
Regulator family: GntR/MocR
Regulator locus tag: RS04303
Regulog: H16_A2655 - Ralstonia
